Cenpf (MGI:MGI:1313302)
Organism: Mus musculus
Type: Gene Ontology causal activity model

Annotated activities:
- Cenpf acts causally upstream of or within regulation of striated muscle tissue development [direct assay: PMID 10373470]
Other statements:
- Cenpf (located in axoneme (part of chondrocyte)) [direct assay: PMID 25564561]
- Cenpf (located in centrosome (part of fibroblast)) [direct assay: PMID 25564561]
- Cenpf (located in chromosome, centromeric region) [sequence orthology: PMID 11084331]
- Cenpf (located in ciliary basal body (part of fibroblast)) [direct assay: PMID 25564561]
- Cenpf (located in not kinetochore) [direct assay: PMID 10373470]
- Cenpf (located in nucleus) [sequence similarity: PMID 15494374]
- Cenpf (located in pronucleus (part of germ cell of ovary)) [direct assay: PMID 10373470]
- Cenpf (part of ciliary transition fiber (part of kidney collecting duct cell)) [direct assay: PMID 25564561]